MNXR148516: O-succinylbenzoate-CoA synthase

Reaction: 2-succinylbenzoate + 2 H(+) + H2O = 2-succinyl-6-hydroxycyclohexa-2,4-diene-1-carboxylic acid
Mass and charge balanced.
Compounds:
- 2-succinylbenzoate (MNXM1212; chebi:18325), C11H8O5, charge -2, SMILES O=C([O-])CCC(=O)C1=C(C(=O)[O-])C=CC=C1
- H(+) (MNXM1; mnx:PROTON), H, charge 1, SMILES [H+]
- H2O (WATER; mnx:WATER), H2O, charge 0, SMILES [H]O[H]
- 2-succinyl-6-hydroxycyclohexa-2,4-diene-1-carboxylic acid (MNXM727527; chebi:11656), C11H12O6, charge 0, SMILES O=C(O)CCC(=O)C1=CC=CC(O)C1C(=O)O
EC numbers: 4.2.1.113 (o-succinylbenzoate synthase)

The same reaction in each source database:
- BiGG SUCBZS (O-succinylbenzoate-CoA synthase): H2O H2O + O-Succinylbenzoate = 2-Succinyl-6-hydroxy-2,4-cyclohexadiene-1-carboxylate
- BiGG SUCBZS_h (O-succinylbenzoate synthase): H2O H2O + O-Succinylbenzoate = 2-Succinyl-6-hydroxy-2,4-cyclohexadiene-1-carboxylate
- VMH SUCBZS: 2-Succinyl-6-hydroxy-2,4-cyclohexadiene-1-carboxylate => Water + o-Succinylbenzoate
